nuclear factor I/B
KEGG ortholog K09169
Symbol: NFIB

## Diseases
  Macrocephaly, acquired, with impaired intellectual development (H02652)

## Functional classification
  KEGG Orthology (KO) > Brite Hierarchies > Protein families: genetic information processing > Transcription factors
  Transcription factors > Eukaryotic type > Other basic domains > NF-1

## Genes in model organisms
  Homo sapiens (human): NFIB
  Mus musculus (house mouse): Nfib
  Rattus norvegicus (rat): Nfib

## References
  Geurts JM et al. Identification of NFIB as recurrent translocation partner gene of HMGIC in pleomorphic adenomas. Oncogene 16:865-72 (1998) PMID:9484777
  Schanze I et al. NFIB Haploinsufficiency Is Associated with Intellectual Disability and Macrocephaly. Am J Hum Genet 103:752-768 (2018) doi:10.1016/j.ajhg.2018.10.006
